MNXR167537: reaction in the MetaNetX namespace

Reaction: N-(acetyl)-sphing-4-enine + 1-hexadecanoyl-2-(9Z,12Z-octadecadienoyl)-sn-glycero-3-phosphoethanolamine = 1-(9Z,12Z-octadecadienoyl)-N-acetylsphing-4-enine + 1-hexadecanoyl-sn-glycero-3-phosphoethanolamine
Mass and charge balanced.

The same reaction in each source database:
- Rhea 38835: 1-hexadecanoyl-2-(9Z,12Z-octadecadienoyl)-sn-glycero-3-phosphoethanolamine + N-(acetyl)-sphing-4-enine = 1-(9Z,12Z-octadecadienoyl)-N-acetylsphing-4-enine + 1-hexadecanoyl-sn-glycero-3-phosphoethanolamine
